The RegIIIγ (RegIIIγ) Family (TC 1.C.111)
=========================================

Transporter Classification Database family. Class 1: Channels/Pores; subclass 1.C: Pore-Forming Toxins (Proteins and Peptides).

The mammalian intestine is home to ~100 trillion bacteria that perform important metabolic functions for their hosts. The proximity of vast numbers of bacteria to host intestinal tissues raises the question of how symbiotic host-bacterial relationships are maintained without eliciting potentially harmful immune responses. Here, we show that RegIIIγ, a secreted antibacterial lectin, is essential for maintaining a ~50-micrometer zone that physically separates the microbiota from the small intestinal epithelial surface. Loss of host-bacterial segregation in RegIIIγ(-/-) mice was coupled to increased bacterial colonization of the intestinal epithelial surface and enhanced activation of intestinal adaptive immune responses by the microbiota. Together, our findings reveal that RegIIIγ is a fundamental immune mechanism that promotes host-bacterial mutualism by regulating the spatial relationships between microbiota and host. The mammalian intestine harbors complex societies of beneficial bacteria that are maintained in the lumen with minimal penetration of mucosal surfaces. Microbial colonization of germ-free mice triggers epithelial expression of RegIIIγ which binds intestinal bacteria but lacks the complement recruitment domains present in other microbe-binding mammalian C-type lectins. Cash et al. (2006b) showed that RegIIIγ and its human counterpart, HIP/PAP, are direct antimicrobial proteins that bind their bacterial targets via interactions with peptidoglycan carbohydrate. They proposed that these proteins represent an evolutionarily primitive form of lectin-mediated innate immunity, and that they reveal intestinal strategies for maintaining symbiotic host-microbial relationships. Electron microscopic studies suggested that the protein inserts into the membrane and forms multimeric pores (Cash et al., 2006b; Cash et al., 2006).

The mammalian intestine is home to ~100 trillion bacteria that perform important metabolic functions for their hosts. The proximity of vast numbers of bacteria to host intestinal tissues raises the question of how symbiotic host-bacterial relationships are maintained without eliciting potentially harmful immune responses. Li et al. (2011) showed that RegIIIγ maintains a ~50-micrometer zone that physically separates the microbiota from the small intestinal epithelial surface. Loss of host-bacterial segregation in RegIIIγ(-/-) mice was coupled to increased bacterial colonization of the intestinal epithelial surface and enhanced activation of intestinal adaptive immune responses by the microbiota. Thus, RegIIIγ provides a fundamental immune mechanism that promotes host-bacterial mutualism by regulating the spatial relationships between microbiota and host.

Human body-surface epithelia coexist in close association with complex bacterial communities and are protected by a variety of antibacterial proteins. C-type lectins of the RegIII family are bactericidal proteins that limit direct contact between bacteria and the intestinal epithelium and thus promote tolerance to the intestinal microbiota. RegIII lectins recognize their bacterial targets by binding peptidoglycan carbohydrate. Mukherjee et al. (2014) elucidated the mechanistic basis for RegIII bactericidal activity and showed that human RegIIIα (also known as HIP/PAP) binds membrane phospholipids and kills bacteria by forming a hexameric membrane-permeabilizing oligomeric pore. They derived a three-dimensional model of the RegIIIα pore by docking the RegIIIα crystal structure into a cryo-electron microscopic map of the pore complex, and showed that the model accords with experimentally determined properties of the pore. Lipopolysaccharide inhibits RegIIIα pore-forming activity, explaining why RegIIIα is bactericidal for Gram-positive but not Gram-negative bacteria. Their findings identified C-type lectins as mediators of membrane attack in the mucosal immune system and provided insight into an antibacterial mechanism that promotes mutualism with the resident microbiota (Cash et al., 2006b).

The mammalian intestine is home to ~100 trillion bacteria that perform important metabolic functions for their hosts. The proximity of vast numbers of bacteria to host intestinal tissues raises the question of how symbiotic host-bacterial relationships are maintained without eliciting potentially harmful immune responses. Li et al. (2011) showed that RegIIIγ maintains a ~50-micrometer zone that physically separates the microbiota from the small intestinal epithelial surface. Loss of host-bacterial segregation in RegIIIγ(-/-) mice was coupled to increased bacterial colonization of the intestinal epithelial surface and enhanced activation of intestinal adaptive immune responses by the microbiota. Thus, RegIIIγ provides a fundamental immune mechanism that promotes host-bacterial mutualism by regulating the spatial relationships between microbiota and host.

Human body-surface epithelia coexist in close association with complex bacterial communities and are protected by a variety of antibacterial proteins. C-type lectins of the RegIII family are bactericidal proteins that limit direct contact between bacteria and the intestinal epithelium and thus promote tolerance to the intestinal microbiota. RegIII lectins recognize their bacterial targets by binding peptidoglycan carbohydrate. Mukherjee et al. (2014) elucidated the mechanistic basis for RegIII bactericidal activity and showed that human RegIIIα (also known as HIP/PAP) binds membrane phospholipids and kills bacteria by forming a hexameric membrane-permeabilizing oligomeric pore. They derived a three-dimensional model of the RegIIIα pore by docking the RegIIIα crystal structure into a cryo-electron microscopic map of the pore complex, and showed that the model accords with experimentally determined properties of the pore. Lipopolysaccharide inhibits RegIIIα pore-forming activity, explaining why RegIIIα is bactericidal for Gram-positive but not Gram-negative bacteria. Their findings identified C-type lectins as mediators of membrane attack in the mucosal immune system and provided insight into an antibacterial mechanism that promotes mutualism with the resident microbiota (Mukherjee et al. 2014).